EC 2.5.1.136: 2-acylphloroglucinol 4-prenyltransferase (BRENDA)
Synonyms: apT, aromatic prenyltransferase, PT-1, PT1, PT1L
KEGG pathways: Flavonoid biosynthesis
MetaCyc pathways: adlupulone and adhumulone biosynthesis; colupulone and cohumulone biosynthesis; hyperforin and adhyperforin biosynthesis; lupulone and humulone biosynthesis; xanthohumol biosynthesis

Protein in Aspergillus terreus: A0A1B0UHJ4 [Zhou 2017]
Substrates and products in Aspergillus terreus: dimethylallyl diphosphate + 2-methyl-1-(2,4,6-trihydroxyphenyl)propan-1-one -> diphosphate + 2-methyl-1-[2,4,6-trihydroxy-3-(3-methylbut-2-en-1-yl)phenyl]propan-1-one [Zhou 2017]; dimethylallyl diphosphate + 2-methyl-1-[2,4,6-trihydroxy-3-(3-methylbut-2-en-1-yl)phenyl]propan-1-one -> diphosphate + 3,5-dihydroxy-4,4-bis(3-methylbut-2-en-1-yl)-2-(2-methylpropanoyl)cyclohexa-2,5-dien-1-one [Zhou 2017]; dimethylallyl diphosphate + 3-methyl-1-(2,4,6-trihydroxyphenyl)butan-1-one -> diphosphate + 3-methyl-1-[2,4,6-trihydroxy-3-(3-methylbut-2-en-1-yl)phenyl]butan-1-one [Zhou 2017]; dimethylallyl diphosphate + 3-methyl-1-[2,4,6-trihydroxy-3-(3-methylbut-2-en-1-yl)phenyl]butan-1-one -> diphosphate + 3,5-dihydroxy-2-(3-methylbutanoyl)-4,4-bis(3-methylbut-2-en-1-yl)cyclohexa-2,5-dien-1-one [Zhou 2017]; dimethylallyl diphosphate + phenyl(2,4,6-trihydroxyphenyl)methanone -> diphosphate + phenyl[2,4,6-trihydroxy-3-(3-methylbut-2-en-1-yl)phenyl]methanone [Zhou 2017]; dimethylallyl diphosphate + phenyl[2,4,6-trihydroxy-3-(3-methylbut-2-en-1-yl)phenyl]methanone -> diphosphate + 2-benzoyl-3,5-dihydroxy-4,4-bis(3-methylbut-2-en-1-yl)cyclohexa-2,5-dien-1-one [Zhou 2017]; farnesyl diphosphate + 2-methyl-1-(2,4,6-trihydroxyphenyl)propan-1-one -> diphosphate + 2-methyl-1-[2,4,6-trihydroxy-3-[(2E,6E)-3,7,11-trimethyldodeca-2,6,10-trien-1-yl]phenyl]propan-1-one [Zhou 2017]; farnesyl diphosphate + 3-methyl-1-(2,4,6-trihydroxyphenyl)butan-1-one -> diphosphate + 3-methyl-1-[2,4,6-trihydroxy-3-[(2E,6E)-3,7,11-trimethyldodeca-2,6,10-trien-1-yl]phenyl]butan-1-one [Zhou 2017]; farnesyl diphosphate + phenyl(2,4,6-trihydroxyphenyl)methanone -> diphosphate + phenyl[2,4,6-trihydroxy-3-[(2E,6E)-3,7,11-trimethyldodeca-2,6,10-trien-1-yl]phenyl]methanone [Zhou 2017]; geranyl diphosphate + 2-methyl-1-(2,4,6-trihydroxyphenyl)propan-1-one -> diphosphate + 1-[3-[(2E)-3,7-dimethylocta-2,6-dien-1-yl]-2,4,6-trihydroxyphenyl]-2-methylpropan-1-one [Zhou 2017]; geranyl diphosphate + 3-methyl-1-(2,4,6-trihydroxyphenyl)butan-1-one -> diphosphate + 1-[3-[(2E)-3,7-dimethylocta-2,6-dien-1-yl]-2,4,6-trihydroxyphenyl]-3-methylbutan-1-one [Zhou 2017]; geranyl diphosphate + phenyl(2,4,6-trihydroxyphenyl)methanone -> diphosphate + [3-[(2E)-3,7-dimethylocta-2,6-dien-1-yl]-2,4,6-trihydroxyphenyl](phenyl)methanone [Zhou 2017]
Metals and ions in Aspergillus terreus: Ca2+ (stimulates activity, 5 mM used in assay conditions) [Zhou 2017]; Mg2+ (stimulates activity) [Zhou 2017]; not influenced by K+ and Na+ [Zhou 2017]
Inhibitors (-) in Aspergillus terreus: Co2+ (strong inhibition at 5 mM) [Zhou 2017]; Cu2+ (complete inhibition at 5 mM) [Zhou 2017]; Fe2+ (strong inhibition at 5 mM) [Zhou 2017]; Mn2+ (complete inhibition at 5 mM) [Zhou 2017]; Ni2+ (complete inhibition at 5 mM) [Zhou 2017]; Zn2+ (almost complete inhibition at 5 mM) [Zhou 2017]
KM in Aspergillus terreus: 0.071 mM for dimethylallyl diphosphate (with 2-methyl-1-(2,4,6-trihydroxyphenyl)propan-1-one as cosubstrate, at pH 7.5 and 37°C) [Zhou 2017]; 0.16 mM for 2-methyl-1-(2,4,6-trihydroxyphenyl)propan-1-one (with dimethylallyl diphosphate as cosubstrate, at pH 7.5 and 37°C) [Zhou 2017]; 0.38 mM for 2-methyl-1-(2,4,6-trihydroxyphenyl)propan-1-one (with farnesyl diphosphate as cosubstrate, at pH 7.5 and 37°C) [Zhou 2017]; 0.42 mM for 3-methyl-1-(2,4,6-trihydroxyphenyl)butan-1-one (with farnesyl diphosphate as cosubstrate, at pH 7.5 and 37°C) [Zhou 2017]; 0.46 mM for geranyl diphosphate (with phenyl(2,4,6-trihydroxyphenyl)methanone as cosubstrate, at pH 7.5 and 37°C) [Zhou 2017]; 0.47 mM for phenyl(2,4,6-trihydroxyphenyl)methanone (with geranyl diphosphate as cosubstrate, at pH 7.5 and 37°C) [Zhou 2017]; 0.7 mM for phenyl(2,4,6-trihydroxyphenyl)methanone (with farnesyl diphosphate as cosubstrate, at pH 7.5 and 37°C) [Zhou 2017]
kcat in Aspergillus terreus: 0.012 s-1 for 3-methyl-1-(2,4,6-trihydroxyphenyl)butan-1-one (with farnesyl diphosphate as cosubstrate, at pH 7.5 and 37°C) [Zhou 2017]; 0.012 s-1 for phenyl(2,4,6-trihydroxyphenyl)methanone (with farnesyl diphosphate as cosubstrate, at pH 7.5 and 37°C) [Zhou 2017]; 0.014 s-1 for 2-methyl-1-(2,4,6-trihydroxyphenyl)propan-1-one (with farnesyl diphosphate as cosubstrate, at pH 7.5 and 37°C) [Zhou 2017]; 0.126 s-1 for geranyl diphosphate (with 3 as cosubstrate, at pH 7.5 and 37°C) [Zhou 2017]; 0.126 s-1 for geranyl diphosphate (with phenyl(2,4,6-trihydroxyphenyl)methanone as cosubstrate, at pH 7.5 and 37°C) [Zhou 2017]; 0.137 s-1 for phenyl(2,4,6-trihydroxyphenyl)methanone (with geranyl diphosphate as cosubstrate, at pH 7.5 and 37°C) [Zhou 2017]; 0.27 s-1 for dimethylallyl diphosphate (with 1 as cosubstrate, at pH 7.5 and 37°C) [Zhou 2017]; 0.27 s-1 for dimethylallyl diphosphate (with 2-methyl-1-(2,4,6-trihydroxyphenyl)propan-1-one as cosubstrate, at pH 7.5 and 37°C) [Zhou 2017]; 0.284 s-1 for 2-methyl-1-(2,4,6-trihydroxyphenyl)propan-1-one (with dimethylallyl diphosphate as cosubstrate, at pH 7.5 and 37°C) [Zhou 2017]
kcat/KM in Aspergillus terreus: 0.0171 mM-1 s-1 for phenyl(2,4,6-trihydroxyphenyl)methanone (with farnesyl diphosphate as cosubstrate, at pH 7.5 and 37°C) [Zhou 2017]; 0.0286 mM-1 s-1 for 3-methyl-1-(2,4,6-trihydroxyphenyl)butan-1-one (with farnesyl diphosphate as cosubstrate, at pH 7.5 and 37°C) [Zhou 2017]; 0.0368 mM-1 s-1 for 2-methyl-1-(2,4,6-trihydroxyphenyl)propan-1-one (with farnesyl diphosphate as cosubstrate, at pH 7.5 and 37°C) [Zhou 2017]; 0.2739 mM-1 s-1 for geranyl diphosphate (with phenyl(2,4,6-trihydroxyphenyl)methanone as cosubstrate, at pH 7.5 and 37°C) [Zhou 2017]; 0.2915 mM-1 s-1 for phenyl(2,4,6-trihydroxyphenyl)methanone (with geranyl diphosphate as cosubstrate, at pH 7.5 and 37°C) [Zhou 2017]; 1.775 mM-1 s-1 for 2-methyl-1-(2,4,6-trihydroxyphenyl)propan-1-one (with dimethylallyl diphosphate as cosubstrate, at pH 7.5 and 37°C) [Zhou 2017]; 3.8169 mM-1 s-1 for dimethylallyl diphosphate (with 2-methyl-1-(2,4,6-trihydroxyphenyl)propan-1-one as cosubstrate, at pH 7.5 and 37°C) [Zhou 2017]
Subunits in Aspergillus terreus: x * 45000, SDS-PAGE [Zhou 2017]
Cloning in Aspergillus terreus: expressed in Escherichia coli M15 [pREP] cells [Zhou 2017]
Names used in Aspergillus terreus: apT [Zhou 2017]; aromatic prenyltransferase [Zhou 2017]

Protein in Humulus lupulus: E5RP65 [Tsurumaru 2012, Tsurumaru 2010]; studied in [Zuurbier 1998]; PT1L (A0A0B5A051) [Li 2015]
Natural substrates and products in Humulus lupulus: dimethylallyl diphosphate + naringenin chalcone -> diphosphate + desmethylxanthohumol [Tsurumaru 2012]; dimethylallyl diphosphate + phlorisobutyrophenone -> diphosphate + 2-methyl-1-[2,4,6-trihydroxy-3-(3-methylbut-2-en-1-yl)phenyl]propan-1-one (61.9% of the activity with phlorisovalerophenone) [Tsurumaru 2012]; dimethylallyl diphosphate + phlorisovalerophenone -> diphosphate + 3-methyl-1-[2,4,6-trihydroxy-3-(3-methylbut-2-en-1-yl)phenyl]propan-1-one (best substrate) [Tsurumaru 2012]; dimethylallyl diphosphate + phlormethylbutanophenone -> diphosphate + 2-methyl-1-[2,4,6-trihydroxy-3-(3-methylbut-2-en-1-yl)phenyl]butan-1-one (29.5% of the activity with phlorisovalerophenone) [Tsurumaru 2012]
Substrates and products in Humulus lupulus: dimethylallyl diphosphate + phlorisobutyrophenone -> diphosphate + 2-methyl-1-[2,4,6-trihydroxy-3-(3-methylbut-2-en-1-yl)phenyl]propan-1-one [Zuurbier 1998, Li 2015]; dimethylallyl diphosphate + phlorisovalerophenone -> diphosphate + 3-methyl-1-[2,4,6-trihydroxy-3-(3-methylbut-2-en-1-yl)phenyl]propan-1-one [Zuurbier 1998, Li 2015]; geranyl diphosphate + phlorisovalerophenone -> diphosphate + 3-methyl-1-[2,4,6-trihydroxy-3-geranylphenyl]propan-1-one [Li 2015]
Metals and ions in Humulus lupulus: Mg2+ (exclusive requirement for Mg2+) [Tsurumaru 2012]
KM in Humulus lupulus: 0.00136 mM for phlorisovalerophenone (truncated recombinant protein, pH 7.0, 30°C) [Li 2015]; 0.00339 mM for phlorisovalerophenone (presence of prenyltransferase PT2, pH 7.0, 30°C) [Li 2015]; 0.0051 mM for phlorisobutyrophenone (truncated recombinant protein, pH 7.0, 30°C) [Li 2015]; 0.0057 mM for geranyl diphosphate (truncated recombinant protein, pH 7.0, 30°C) [Li 2015]; 0.00618 mM for geranyl diphosphate (presence of prenyltransferase PT2, pH 7.0, 30°C) [Li 2015]; 0.00668 mM for phlorisobutyrophenone (presence of prenyltransferase PT2, pH 7.0, 30°C) [Li 2015]; 0.0435 mM for dimethylallyl diphosphate (truncated recombinant protein, pH 7.0, 30°C) [Li 2015]; 0.0436 mM for dimethylallyl diphosphate (presence of prenyltransferase PT2, pH 7.0, 30°C) [Li 2015]
Function in Humulus lupulus: physiological function (PT-1 catalyzes the first transfer of dimethylallyl moiety to phloroglucinol derivatives, phlorisovalerophenone, phlorisobutyrophenone and phlormethylbutanophenone, leading to the formation of humulone and lupulone derivatives, i.e. Humulus lupulus bitter acids. PT-1 also recognizes naringenin chalcone as a flavonoid substrate to yield xanthohumol) [Tsurumaru 2012]; physiological function (coexpression of codon-optimized prenyltransferases PT1L and PT2 in yeast leads to the production of bitter acids. PT1L/PT2 forms and functions as a complex in membranes. PT1L catalyzes the first prenylation step, and PT2 catalyzes the two subsequent prenylation steps) [Li 2015]
Localisation in Humulus lupulus: chloroplast [Tsurumaru 2012]; membrane (sequence contains membrane-spanning domains) [Tsurumaru 2010]; plastid (sequence contains a transit peptide) [Tsurumaru 2010]
Source tissue in Humulus lupulus: flower (female flower, high expression) [Tsurumaru 2010]; leaf (low expression) [Tsurumaru 2010]; lupulin gland [Tsurumaru 2010]
Variants in Humulus lupulus: mutation of the Asp in Asp-rich motifs in PT1L to Ala and coexpression with wild-type prenyltransferase, the mutant strain does not produce any prenylated products. A truncated variant lacking 83 amino acid from the start codon, displays much higher activity than wild-type [Li 2015]
pH optimum in Humulus lupulus: 7 (narrow) [Tsurumaru 2012]
Cloning in Humulus lupulus: expression in Saccharomyces cerevisiae [Li 2015]
Application in Humulus lupulus: analysis (HPLC assay for the prenylation reactions, measuring enzyme activities measured in protein extracts from hop flowerbudsflowers and young cones) [Zuurbier 1998]
Names used in Humulus lupulus: aromatic prenyltransferase [Tsurumaru 2012, Li 2015]; PT-1 [Tsurumaru 2012]; PT1 [Tsurumaru 2012]; PT1L [Li 2015]

Protein in Aspergillus terreus DSM 1958: A0A1B0UHJ4 [Zhou 2017]
Substrates and products in Aspergillus terreus DSM 1958: dimethylallyl diphosphate + 2-methyl-1-(2,4,6-trihydroxyphenyl)propan-1-one -> diphosphate + 2-methyl-1-[2,4,6-trihydroxy-3-(3-methylbut-2-en-1-yl)phenyl]propan-1-one [Zhou 2017]; dimethylallyl diphosphate + 2-methyl-1-[2,4,6-trihydroxy-3-(3-methylbut-2-en-1-yl)phenyl]propan-1-one -> diphosphate + 3,5-dihydroxy-4,4-bis(3-methylbut-2-en-1-yl)-2-(2-methylpropanoyl)cyclohexa-2,5-dien-1-one [Zhou 2017]; dimethylallyl diphosphate + 3-methyl-1-(2,4,6-trihydroxyphenyl)butan-1-one -> diphosphate + 3-methyl-1-[2,4,6-trihydroxy-3-(3-methylbut-2-en-1-yl)phenyl]butan-1-one [Zhou 2017]; dimethylallyl diphosphate + 3-methyl-1-[2,4,6-trihydroxy-3-(3-methylbut-2-en-1-yl)phenyl]butan-1-one -> diphosphate + 3,5-dihydroxy-2-(3-methylbutanoyl)-4,4-bis(3-methylbut-2-en-1-yl)cyclohexa-2,5-dien-1-one [Zhou 2017]; dimethylallyl diphosphate + phenyl(2,4,6-trihydroxyphenyl)methanone -> diphosphate + phenyl[2,4,6-trihydroxy-3-(3-methylbut-2-en-1-yl)phenyl]methanone [Zhou 2017]

References:
[Tsurumaru 2012] Tsurumaru, Y.; Sasaki, K.; Miyawaki, T.; Uto, Y.; Momma, T.; Umemoto, N.; Momose, M.; Yazaki, K. HlPT-1, a membrane-bound prenyltransferase responsible for the biosynthesis of bitter acids in hops (2012), Biochem. Biophys. Res. Commun., 417, 393-398.
[Zuurbier 1998] Zuurbier, K.; Fung, S.; Scheffer, J.; Verpoorte, R. In-vitro prenylation of aromatic intermediates in the biosynthesis of bitter acids in Humulus lupulus (1998), Phytochemistry, 49, 2315-2322.
[Tsurumaru 2010] Tsurumaru, Y.; Sasaki, K.; Miyawaki, T.; Momma, T.; Umemoto, N.; Yazaki, K. An aromatic prenyltransferase-like gene HlPT-1 preferentially expressed in lupulin glands of hop (2010), Plant Biotechnol., 27, 199-204.
[Li 2015] Li, H.; Ban, Z.; Qin, H.; Ma, L.; King, A.J.; Wang, G. A heteromeric membrane-bound prenyltransferase complex from hop catalyzes three sequential aromatic prenylations in the bitter acid pathway (2015), Plant Physiol., 167, 650-659.
[Zhou 2017] Zhou, K.; Wunsch, C.; Dai, J.; Li, S.M. gem-Diprenylation of acylphloroglucinols by a fungal prenyltransferase of the dimethylallyltryptophan synthase superfamily (2017), Org. Lett., 19, 388-391 .